# Melanoma cell lines
Organism: Homo sapiens
Source: UniProt tissue, tissue

Members (7):
- CPD, ING1, ITGA2B, KIDINS220, NAB2, ST8SIA1, VENTXP1